Organism: Homo sapiens
Source: UniProt keyword, keyword

Members (20):
1. ADA, AK2, BCL11B, CD3D, CIITA, DCLRE1C, IKBKB, IL2RG, IL7R, JAK3, LIG4, NHEJ1, PRKDC, PTPRC, RAG1, RAG2, RFX5, RFXANK, RFXAP, ZAP70

Category: SCID